Ortholog: transcription initiation factor TFIID subunit 7
KEGG ortholog K03132
Symbol: TAF7

Pathways
* Basal transcription factors (map03022)

Functional classification
* KEGG Orthology (KO) > Brite Hierarchies > Protein families: genetic information processing > Transcription machinery
* KEGG Orthology (KO) > Brite Hierarchies > Protein families: genetic information processing > Chromosome and associated proteins
* Transcription machinery > Eukaryotic type > RNA polymerase II system > Basal transcription factors > TFIID
* Transcription machinery > Eukaryotic type > RNA polymerase II system > Coactivators > SAGA/TFTC/STAGA complex
* Chromosome and associated proteins > Eukaryotic type > Histone modification proteins > HAT complexes > TFTC complex

Genes in model organisms
* Homo sapiens (human): TAF7L, TAF7
* Mus musculus (house mouse): Taf7, Taf7l2, Taf7l
* Drosophila melanogaster (fruit fly): Taf7
* Caenorhabditis elegans (nematode): taf-7.1, taf-7.2
* Saccharomyces cerevisiae (budding yeast): TAF7
* Arabidopsis thaliana (thale cress): TAF7
* Rattus norvegicus (rat): Taf7, Taf7l
* Danio rerio (zebrafish): taf7
* Schizosaccharomyces pombe (fission yeast): taf7
* Oryza sativa japonica (Japanese rice): 4338489

Cross-references
* GO: 0016251

References
* Sanders SL et al. Molecular characterization of Saccharomyces cerevisiae TFIID. Mol Cell Biol 22:6000-13 (2002) doi:10.1128/MCB.22.16.6000-6013.2002
* Pointud JC et al. The intracellular localisation of TAF7L, a paralogue of transcription factor TFIID subunit TAF7, is developmentally regulated during male germ-cell differentiation. J Cell Sci 116:1847-58 (2003) doi:10.1242/jcs.00391
